arsenate-mycothiol transferase
Rhea reaction RHEA:27349

Enzyme classification: EC 2.8.4.2, arsenate-mycothiol transferase
Equation: mycothiol + arsenate = arseno-mycothiol + H2O
Left side:
- mycothiol: CHEBI:16768; formula C17H30N2O12S, charge 0; SMILES CC(=O)N[C@@H](CS)C(=O)N[C@H]1[C@@H](O[C@@H]2[C@H](O)[C@H](O)[C@@H](O)[C@H](O)[C@H]2O)O[C@H](CO)[C@@H](O)[C@@H]1O
- arsenate [arsenate(2−)]: CHEBI:48597; formula AsHO4, charge -2; SMILES O=[As]([O-])([O-])O
Right side:
- arseno-mycothiol [arseno-mycothiol(2−)]: CHEBI:59655; formula C17H29AsN2O15S, charge -2; SMILES CC(=O)N[C@@H](CS[As](=O)([O-])[O-])C(=O)N[C@H]1[C@@H](O[C@@H]2[C@H](O)[C@H](O)[C@@H](O)[C@H](O)[C@H]2O)O[C@H](CO)[C@@H](O)[C@@H]1O
- H2O [water]: CHEBI:15377; formula H2O, charge 0; SMILES O
Reaction SMILES (left to right): CC(=O)N[C@@H](CS)C(=O)N[C@H]1[C@@H](O[C@@H]2[C@H](O)[C@H](O)[C@@H](O)[C@H](O)[C@H]2O)O[C@H](CO)[C@@H](O)[C@@H]1O.O=[As]([O-])([O-])O>>CC(=O)N[C@@H](CS[As](=O)([O-])[O-])C(=O)N[C@H]1[C@@H](O[C@@H]2[C@H](O)[C@H](O)[C@@H](O)[C@H](O)[C@H]2O)O[C@H](CO)[C@@H](O)[C@@H]1O.[H]O[H]
Status: approved, chemically balanced.
Gene Ontology function: GO:0102100 mycothiol-arsenate ligase activity
Cross-references: MetaCyc RXN-11187

Enzymes curated in Swiss-Prot (4 proteins, 2 organisms):
- Corynebacterium glutamicum (strain ATCC 13032 / DSM 20300 / JCM 1318 / BCRC 11384 / CCUG 27702 / LMG 3730 / NBRC 12168 / NCIMB 10025 / NRRL B-2784 / 534): arsC1, Arsenate-mycothiol transferase ArsC1 (P0DKS5; experimental; PMID:19286650); arsC2, Arsenate-mycothiol transferase ArsC2 (P0DKS7; experimental; PMID:19286650)
- Corynebacterium glutamicum (strain ATCC 13032 / K051): arsC1, Arsenate-mycothiol transferase ArsC1 (P0DKS6); arsC2, Arsenate-mycothiol transferase ArsC2 (P0DKS8)

Literature: PMID:19286650
